GPM6A (glycoprotein M6A)
Homo sapiens, PhosphoSitePlus regulatory sites

Protein type: Cell surface; Channel, calcium; Membrane protein, integral; Membrane protein, multi-pass
UniProt: P51674

Modified sites with a known effect (1):
- Y251 phosphorylation: DACRMQKyEDIKSKE | process: cytoskeletal reorganization | note: neurite outgrowth | PMID 25242528
